# Propanoyl-CoA
KEGG compound C00100
Also called: Propionyl-CoA; Propionyl coenzyme A

[Properties]
  Formula: C24H40N7O17P3S
  Exact mass: 823.1414
  Mol weight: 823.60

[Reactions]
  Propanoyl-CoA + 6 (S)-Methylmalonyl-CoA + 6 NADPH + 6 H+ <=> 6-Deoxyerythronolide B + 7 CoA + 6 CO2 + H2O + 6 NADP+ (R00918, EC 2.3.1.94)
  Propanoyl-CoA + NADP+ <=> Propenoyl-CoA + NADPH + H+ (R00919, EC 1.3.1.84, 1.3.1.-)
  ATP + Propanoate + CoA <=> ADP + Orthophosphate + Propanoyl-CoA (R00920, EC 6.2.1.13)
  Propanoyl-CoA + Orthophosphate <=> Propanoyl phosphate + CoA (R00921, EC 2.3.1.222, 2.3.1.8)
  2-Methyl-3-oxopropanoate + CoA + NAD+ <=> Propanoyl-CoA + CO2 + NADH + H+ (R00922, EC 1.2.1.27)
  (S)-Methylmalonyl-CoA <=> Propanoyl-CoA + CO2 (R00923, EC 4.1.1.-)
  ATP + Propanoate + CoA <=> AMP + Diphosphate + Propanoyl-CoA (R00925, EC 6.2.1.1, 6.2.1.17)
  Propionyladenylate + CoA <=> AMP + Propanoyl-CoA (R00926, EC 6.2.1.1, 6.2.1.17)
  Propanoyl-CoA + Acetyl-CoA <=> CoA + 2-Methylacetoacetyl-CoA (R00927, EC 2.3.1.16, 2.3.1.9)
  Acetyl-CoA + Propanoate <=> Acetate + Propanoyl-CoA (R00928, EC 2.8.3.1)
  (S)-Methylmalonyl-CoA + Pyruvate <=> Propanoyl-CoA + Oxaloacetate (R00930, EC 2.1.3.1)
  2-Methylcitrate + CoA <=> Propanoyl-CoA + Oxaloacetate + H2O (R00931, EC 2.3.3.5)
  2-Hydroxyglutarate + CoA <=> Propanoyl-CoA + H2O + Glyoxylate (R00932, EC 2.3.3.11)
  Propanoyl-CoA + Glyoxylate <=> L-erythro-3-Methylmalyl-CoA (R00934, EC 4.1.3.24)
  (S)-Methylmalonate semialdehyde + CoA + NAD+ <=> Propanoyl-CoA + CO2 + NADH + H+ (R00935, EC 1.2.1.27)
  2 Oxidized ferredoxin + 2-Oxobutanoate + CoA <=> 2 Reduced ferredoxin + Propanoyl-CoA + CO2 + 2 H+ (R01199, EC 1.2.7.1)
  Lactoyl-CoA + Propanoate <=> (S)-Lactate + Propanoyl-CoA (R01449, EC 2.8.3.1)
  ATP + Propanoyl-CoA + HCO3- <=> ADP + Orthophosphate + (S)-Methylmalonyl-CoA (R01859, EC 6.4.1.3)
  Propanoyl-CoA + Choloyl-CoA <=> CoA + 3alpha,7alpha,12alpha-Trihydroxy-5beta-24-oxocholestanoyl-CoA (R03719, EC 2.3.1.176)
  Electron-transferring flavoprotein + Propanoyl-CoA <=> Reduced electron-transferring flavoprotein + Propenoyl-CoA (R04432, EC 1.3.8.1)
  Propanoyl-CoA + Chenodeoxycholoyl-CoA <=> CoA + 3alpha,7alpha-Dihydroxy-5beta-cholestanoyl-CoA (R04546)
  Propanoyl-CoA + Chenodeoxycholoyl-CoA <=> CoA + 3alpha,7alpha-Dihydroxy-5beta-24-oxocholestanoyl-CoA (R04811, EC 2.3.1.176)
  4,8,12-Trimethyltridecanoyl-CoA + Propanoyl-CoA <=> 3-Oxopristanoyl-CoA + CoA (R05330, EC 2.3.1.176)
  Methylmalonyl-CoA <=> Propanoyl-CoA + CO2 (R05373, EC 4.1.1.9)
  2,6-Dimethyl-5-methylene-3-oxo-heptanoyl-CoA + CoA <=> 3-Isopropylbut-3-enoyl-CoA + Propanoyl-CoA (R06414, EC 2.3.1.-)
  Propanoyl-CoA + 9 Malonyl-CoA + Acyl-carrier protein <=> 3,5,7,9,11,13,15,17,19-Nonaoxo-henicosanoyl-[acp] + 9 CO2 + 9 CoA (R06644, EC 2.3.1.-)
  2-Oxobutanoate + CoA <=> Propanoyl-CoA + Formate (R06987, EC 2.3.1.54)
  Propanal + NAD+ + CoA <=> Propanoyl-CoA + NADH + H+ (R09097, EC 1.2.1.87)
  Propanoyl-CoA + NAD+ <=> Propenoyl-CoA + NADH + H+ (R10161, EC 1.3.1.95)
  3-Sulfinopropanoyl-CoA + H2O <=> Propanoyl-CoA + Sulfite (R10974, EC 3.13.1.4)
  Propanoyl-CoA + Enzyme N6-(dihydrolipoyl)lysine <=> CoA + Enzyme N6-(S-propyldihydrolipoyl)lysine (R10998, EC 2.3.1.168)
  Propanoyl-CoA + Succinate <=> Succinyl-CoA + Propanoate (R11773, EC 2.8.3.27, 2.8.3.-)
  Propanoyl-CoA + Oxygen <=> Propenoyl-CoA + Hydrogen peroxide (R12356, EC 1.3.3.6)
  3,24-Dioxocholest-4-en-26-oyl-CoA + CoA <=> 3-Oxochol-4-en-24-oyl-CoA + Propanoyl-CoA (R13467, EC 2.3.1.16)
  17-Hydroxy-3-oxo-4-pregnene-20-carboxyl-CoA <=> Androstenedione + Propanoyl-CoA (R13474, EC 4.1.3.-)
  5-Carboxy-2-methyl-3-oxopentanoyl-CoA <=> Propanoyl-CoA + Succinyl-CoA (R13488)

[Pathways]
  Valine, leucine and isoleucine degradation (map00280)
  beta-Alanine metabolism (map00410)
  Biosynthesis of 12-, 14- and 16-membered macrolides (map00522)
  Xylene degradation (map00622)
  Glyoxylate and dicarboxylate metabolism (map00630)
  Propanoate metabolism (map00640)
  C5-Branched dibasic acid metabolism (map00660)
  Carbon fixation pathways in prokaryotes (map00720)
  Steroid degradation (map00984)
  Biosynthesis of type II polyketide backbone (map01056)
  Metabolic pathways (map01100)
  Biosynthesis of secondary metabolites (map01110)
  Microbial metabolism in diverse environments (map01120)
  Carbon metabolism (map01200)
  2-Oxocarboxylic acid metabolism (map01210)
  Degradation of aromatic compounds (map01220)

[Modules]
  Malonate semialdehyde pathway, propanoyl-CoA => acetyl-CoA (M00013)
  Ethylmalonyl pathway (M00373)
  Hydroxypropionate-hydroxybutylate cycle (M00375)
  3-Hydroxypropionate bi-cycle (M00376)
  Catechol meta-cleavage, catechol => acetyl-CoA / 4-methylcatechol => propanoyl-CoA (M00569)
  Propanoyl-CoA metabolism, propanoyl-CoA => succinyl-CoA (M00741)
  Erythromycin biosynthesis, propanoyl-CoA + methylmalonyl-CoA => deoxyerythronolide B => erythromycin A/B (M00774)
  Methylcitrate cycle (M00982)
  Dimethylsulfoniopropionate (DMSP) degradation, cleavage pathway, DMSP => propionyl-CoA (M00993)

[Networks]
  Valine, leucine and isoleucine degradation (nt06024)

[Classification]
  Lipids > FA  Fatty acyls > FA07 Fatty esters > FA0705 Fatty acyl CoAs

[Cross-references]
  CAS: 317-66-8
  PubChem: 3400
  ChEBI: 15539
  LIPIDMAPS: LMFA07050364
  PDB-CCD: 1VU[PDBj]
  J-GLOBAL: J1.695.704F
